Reaction: an O-phosphotropomyocin (MNXM20934) + ADP (MNXM40333) = a tropomyocin (MNXM22258) + ATP (MNXM3)
Not balanced or not checked.

The same reaction in each source database:
- MetaCyc: ATP + a tropomyocin = ADP + an O-phosphotropomyocin
- ModelSEED: ATP + Tropomyocins = ADP + Phosphotropomyocins

Names: ATP:tropomyosin O-phosphotransferase; STK; TROPOMYOSIN-KINASE-RXN.c; tropomyosin kinase; tropomyosin kinase (phosphorylating)
EC numbers: 2.7.11.28 (tropomyosin kinase)
Source identifiers: MetaCyc TROPOMYOSIN-KINASE-RXN, ModelSEED rxn27393
MetaNetX MNXR124074
